MetaCyc pathway: 2-O-α-mannosyl-D-glycerate degradation

2 reactions in ModelSEED biochemistry, ordered through shared intermediates.

1. rxn08884 | 2-O-(6-phospho-alpha-D-mannosyl)-D-glycerate 6-phosphomannohydrolase | H2O + 2(alpha-D-Mannosyl-6-phosphate)-D-glycerate <=> Glycerate + D-mannose-6-phosphate | EC 3.2.1.170; dG'0 -1.8 +/- 0.6 kcal/mol (eQuilibrator)
2. rxn08647 | ATP:(R)-glycerate 2-phosphotransferase | ATP + Glycerate <=> ADP + H+ + 2-Phospho-D-glycerate | EC 2.7.1.-, 2.7.1.165, 2.7.1.31; dG'0 -1.6 +/- 0.2 kcal/mol (eQuilibrator)

Classes: Sugar Degradation; Carbohydrate Degradation; Degradation/Utilization/Assimilation